# peptidoglycan DL-endopeptidase CwlO
KEGG ortholog K21471
Symbol: cwlO
EC: 3.4.-.-

## Functional classification
* KEGG Orthology (KO) > Brite Hierarchies > Protein families: metabolism > Peptidases and inhibitors
* KEGG Orthology (KO) > Brite Hierarchies > Protein families: metabolism > Peptidoglycan biosynthesis and degradation proteins
* Peptidases and inhibitors > Cysteine peptidases > Family C40
* Peptidoglycan biosynthesis and degradation proteins > Peptidoglycan biosynthesis and degradation > Endopeptidase

## Genes in model organisms
* Bacillus subtilis subsp. subtilis 168: cwlO
* Mycobacterium tuberculosis H37Rv: Rv2190c

## Cross-references
* COG: COG0791 COG3883

## References
* Yamaguchi H et al. Characterization of a new Bacillus subtilis peptidoglycan hydrolase gene, yvcE (named cwlO), and the enzymatic properties of its encoded protein. J Biosci Bioeng 98:174-81 (2004) PMID:16233686
